Functional zonation of the rat adrenal cortex: the development and maintenance
Functional zonation of the rat adrenal cortex: the development and maintenance. Fumiko MITANI. Proc Jpn Acad Ser B Phys Biol Sci. 2014 May 9;90(5):163-183. PMC4104512, F4

Biosynthetic pathway of steroid hormones in the adrenal cortex taking cholesterol as the starting material. The gray area shows the pathway of aldosterone formation from deoxycorticosterone catalyzed by CYP11B2. Corticosterone and 18-hydroxycorticosterone are the intermediates. Reactions in the square proceed in humans and some other mammals, but not in the adrenal cortex of most rodents due to the lack of CYP17 in the adrenal cortex. zG: zona glomerulosa, zFR: zonae fasciculata-reticularis, zR: zona reticularis.

Possible Homo sapiens genes, matched automatically to the figure's text: CYP11A1, CYP11B1, CYP11B2, ZFR
Possible Mus musculus genes, matched automatically to the figure's text: Cyp11a1, Cyp11b1, Cyp11b2, Zfr
